Pathway: nitrate reduction (assimilation)
Organism: Shewanella sp. (strain ANA-3)

Class: Nitrogen metabolism

Member: Cytochrome c-552, gene nrfA (Shewana3_0658), UniProt A0KSX7, EC 1.7.2.2
  6 Fe(III)-[cytochrome c] + NH4(+) + 2 H2O = 6 Fe(II)-[cytochrome c] + nitrite + 8 H(+) [RHEA:13089]
  Cofactors: Ca(2+), heme c
  Location: Periplasm
  Function: Catalyzes the reduction of nitrite to ammonia, consuming six electrons in the process.
  Evidence for the pathway: by sequence model
